Pathway figure: miRNAs and Hippo pathway
Paper: Analysis of the role of the Hippo pathway in cancer. Yanyan Han. J Transl Med. 2019;17:116. PMC6454697, F4
Candidate Homo sapiens genes, from OCR of the figure and alias matching: MST1, LATS1, LATS2, DROSHA, DGCR8

Caption: miRNAs and Hippo pathway. YAP/TAZ could inhibit the processing of pri-miRNA to pre-miRNA. Several miRNAs can make an effect on Hippo pathway
